6-gingerol analog biosynthesis (engineered) (MetaCyc pathway)

6 reactions in ModelSEED biochemistry, ordered through shared intermediates.

1. ATP + CoA + 4-Coumarate <=> PPi + AMP + 4-Coumaroyl-CoA
  4-Coumarate:CoA ligase (AMP-forming), rxn01182; EC 6.2.1.12; dG'0 -2.8 +/- 0.4 kcal/mol (eQuilibrator)
2. H2O + 4-Coumaroyl-CoA + 3-Oxooctanoyl-CoA <=> 2 CoA + CO2 + 1-(4-Hydroxyphenyl)-1-decene-3,5-dione
  RXN-12668.c, rxn23094; EC 2.3.1.-
3. ATP + CoA + octanoate <=> PPi + AMP + Octanoyl-CoA
  octanoyl-CoA ligase, rxn09444; EC 6.2.1.3; dG'0 -3.2 +/- 1.6 kcal/mol (dGPredictor)
4. O2 + Octanoyl-CoA => H2O2 + (2E)-Octenoyl-CoA
  RXN-12669.c, rxn19050; EC 1.3.3.6
5. (R)-3-Hydroxycapryloyl-CoA <=> H2O + (2E)-Octenoyl-CoA
  unnamed reaction, rxn42868; dG'0 0.6 +/- 0.4 kcal/mol (eQuilibrator)
6. NAD + (R)-3-Hydroxycapryloyl-CoA <=> NADH + H+ + 3-Oxooctanoyl-CoA
  unnamed reaction, rxn46711; dG'0 6.4 +/- 0.3 kcal/mol (eQuilibrator)

Classes: Secondary Metabolite Biosynthesis